# transcription-repair coupling protein Mfd (mfd, PA3002)

Organism: Pseudomonas aeruginosa PAO1
Location: Cytoplasmic
General function: DNA metabolic process, DNA repair
Specific function: damaged DNA binding, ATP binding, nucleic acid binding